Reaction: 1,2-Diacyl-sn-glycerol(20:5(5Z,8Z,11Z,14Z,17Z)/20:5(5Z,8Z,11Z,14Z,17Z)) (MNXM1091561) + Phosphatidylcholine(20:5(5Z,8Z,11Z,14Z,17Z)/20:5(5Z,8Z,11Z,14Z,17Z)) (MNXM1093792) = 1-20:5(5Z,8Z,11Z,14Z,17Z)-2-lysophosphatidylcholine (MNXM1091654) + Triacylglycerol (20:5(5Z,8Z,11Z,14Z,17Z)/20:5(5Z,8Z,11Z,14Z,17Z)/20:5(5Z,8Z,11Z,14Z,17Z)) (MNXM1094232)
Not balanced or not checked.

The same reaction in each source database:
- BiGG: 1-20:5(5Z,8Z,11Z,14Z,17Z)-2-lysophosphatidylcholine + Triacylglycerol (20:5(5Z,8Z,11Z,14Z,17Z)/20:5(5Z,8Z,11Z,14Z,17Z)/20:5(5Z,8Z,11Z,14Z,17Z)) = 1,2-Diacyl-sn-glycerol(20:5(5Z,8Z,11Z,14Z,17Z)/20:5(5Z,8Z,11Z,14Z,17Z)) + Phosphatidylcholine(20:5(5Z,8Z,11Z,14Z,17Z)/20:5(5Z,8Z,11Z,14Z,17Z))

Names: Phospholipid: diacylglycerol acyltransferase (20:5(5Z,8Z,11Z,14Z,17Z)/20:5(5Z,8Z,11Z,14Z,17Z)/20:5(5Z,8Z,11Z,14Z,17Z))

Source identifiers: BiGG PLDAGAT_EPA_EPA_EPA_PC_6_c
MetaNetX MNXR161121
